Pathway figure: Metabolic Versatility and Antibacterial Metabolite Biosynthesis Are Distinguishing Genomic Features of the Fire Blight Antagonist Pantoea vagans C9-1
Paper: Metabolic Versatility and Antibacterial Metabolite Biosynthesis Are Distinguishing Genomic Features of the Fire Blight Antagonist Pantoea vagans C9-1. Theo H. M. Smits, et al. PLoS One. 2011;6(7):e22247. PMC3137637, F2

Caption: Top: aldoxime pathway; middle: indole-3-acetamide pathway; bottom: indole pyruvate pathway (IpyA). Locus tags are indicated for genes that could be identified. Dashed, crossed-out lines represent pathways that are absent in P. vagans C9-1.
